One subsystem of iBWG_1329, a genome-scale metabolic model of Escherichia coli BW2952: 18 reactions and 4 genes.

1. Citrate transport via diffusion extracellular to periplasm
   Isocitrate [extracellular space] ⇌ Isocitrate [periplasm]
   Genes: BWG_RS01230 or BWG_RS06685 or BWG_RS10995
   MetaNetX MNXR100788

2. Deoxyribose transport via diffusion extracellular to periplasm
   Deoxyribose [extracellular space] ⇌ Deoxyribose [periplasm]
   Genes: BWG_RS01230 or BWG_RS06685 or BWG_RS10995
   MetaNetX MNXR97783

3. 3 Phospho D glycerate transport via diffusion extracellular to periplasm
   3-Phospho-D-glycerate [extracellular space] ⇌ 3-Phospho-D-glycerate [periplasm]
   Genes: BWG_RS01230 or BWG_RS06685 or BWG_RS10995
   MetaNetX MNXR94974

4. Salmochelin SX via diffusion extracellular to periplasm
   Salmochelin-SX [extracellular space] ⇌ Salmochelin-SX [periplasm]
   Genes: BWG_RS01230 or BWG_RS06685 or BWG_RS10995
   MetaNetX MNXR104262

5. L cystine transport via diffusion extracellular to periplasm
   L Cystine [extracellular space] ⇌ L Cystine [periplasm]
   Genes: BWG_RS01230 or BWG_RS06685 or BWG_RS10995
   MetaNetX MNXR97004

6. Oxaloacetate transport via diffusion extracellular to periplasm, EC 5.3.2.2
   Oxaloacetate [extracellular space] ⇌ Oxaloacetate [periplasm]
   Genes: BWG_RS06685 or BWG_RS01230 or BWG_RS10995
   MetaNetX MNXR102100

7. Tetrathionate transport via diffusion extracellular to periplasm
   Tetrathionate [extracellular space] ⇌ Tetrathionate [periplasm]
   Genes: BWG_RS01230 or BWG_RS06685 or BWG_RS10995
   MetaNetX MNXR104796

8. D Tagatose transport via diffusion extracellular to periplasm
   D-Tagatose [extracellular space] ⇌ D-Tagatose [periplasm]
   Genes: BWG_RS01230 or BWG_RS06685 or BWG_RS10995
   MetaNetX MNXR104707

9. Cisaconitat transport via diffusion extracellular to periplasm
   Cis-Aconitate [extracellular space] ⇌ Cis-Aconitate [periplasm]
   Genes: BWG_RS01230 or BWG_RS06685 or BWG_RS10995
   MetaNetX MNXR95381

10. Aminoimidazole riboside transport via diffusion extracellular to periplasm
   Aminoimidazole-riboside [extracellular space] ⇌ Aminoimidazole-riboside [periplasm]
   Genes: BWG_RS01230 or BWG_RS06685 or BWG_RS10995
   MetaNetX MNXR95648

11. AEP transport via diffusion extracellular to periplasm
   2-Aminoethylphosphonate [extracellular space] ⇌ 2-Aminoethylphosphonate [periplasm]
   Genes: BWG_RS01230 or BWG_RS06685 or BWG_RS10995
   MetaNetX MNXR95499

12. D Glycerate 2 phosphate transport via diffusion extracellular to periplasm
   D-Glycerate 2-phosphate [extracellular space] ⇌ D-Glycerate 2-phosphate [periplasm]
   Genes: BWG_RS01230 or BWG_RS06685 or BWG_RS10995
   MetaNetX MNXR94826

13. Formamide transport via diffusion extracellular to periplasm
   Formamide [extracellular space] ⇌ Formamide [periplasm]
   Genes: BWG_RS01230 or BWG_RS06685 or BWG_RS10995
   MetaNetX MNXR99611

14. Cellobiose transport transport via diffusion extracellular to periplasm
   Cellobiose [extracellular space] ⇌ Cellobiose [periplasm]
   Genes: BWG_RS01230 or BWG_RS04355 or BWG_RS06685 or BWG_RS10995
   MetaNetX MNXR96760

15. 3 hydroxyphenylacetic acid transport via diffusion extracellular to periplasm
   3 Hydroxyphenylacetic acid [extracellular space] ⇌ 3 Hydroxyphenylacetic acid [periplasm]
   Genes: BWG_RS01230 or BWG_RS04355 or BWG_RS06685 or BWG_RS10995
   MetaNetX MNXR94986

16. D Galactosamine transport transport via diffusion extracellular to periplasm
   D Galactosamine [extracellular space] ⇌ D Galactosamine [periplasm]
   Genes: BWG_RS01230 or BWG_RS04355 or BWG_RS06685 or BWG_RS10995
   MetaNetX MNXR99933

17. Salicin transport transport via diffusion extracellular to periplasm
   Salicin [extracellular space] ⇌ Salicin [periplasm]
   Genes: BWG_RS01230 or BWG_RS04355 or BWG_RS06685 or BWG_RS10995
   MetaNetX MNXR104264

18. Raffinose transport transport via diffusion extracellular to periplasm
   Raffinose [extracellular space] ⇌ Raffinose [periplasm]
   Genes: BWG_RS01230 or BWG_RS04355 or BWG_RS06685 or BWG_RS10995
   MetaNetX MNXR103418

Subsystem: Transport Outer Membrane Porin